ywcC regulon
Bacillus subtilis subsp. subtilis str. 168, Abasy Atlas

Regulator gene: BSU38220, transcriptional regulator of slrA (biofilm formation)

Repressed targets (1):
- slrA (BSU38229), transcriptional regulator SlrA: weak evidence
